Organism: Lactobacillus delbrueckii subsp. bulgaricus (strain ATCC BAA-365 / Lb-18)

Member: Triosephosphate isomerase, gene tpiA (LBUL_0569), UniProt Q04BH0, EC 5.3.1.1
  D-glyceraldehyde 3-phosphate = dihydroxyacetone phosphate [RHEA:18585]
  Location: Cytoplasm
  Evidence for the pathway: by sequence model

Pathway: gluconeogenesis (carbohydrate biosynthesis) in Lactobacillus delbrueckii subsp. bulgaricus (strain ATCC BAA-365 / Lb-18).
